Drug: Polysorbate 40 (NF)
KEGG drug D05566
Also called: Polysorbate (INN); Tween 40 (TN)

## Properties
Formula: C18H34O6(C2H4O)w(C2H4O)z(C2H4O)y(C2H4O)x

## Efficacy
Pharmaceutic aid (surfactant)

## Comment
C62H122O26 (approximate)

## Cross-references
CAS: 9005-66-7
PubChem: 47207230
ChEBI: 53423
NIKKAJI: J209.268I
